Relations of Homo sapiens ADD3 in PhosphoSitePlus, through Pathway Commons

ADD3 has its phosphorylation controlled by CDK2 [PMID 18669648, 18847512, 19276368, 19351860, 19690332, 20068231 and 16 more]; CHEK1 [PMID 17494752, 18452278, 18669648, 19276368, 19651622, 19664994 and 29 more].